Reaction: hexacosanoate (MNXM1833) = 26-hydroxyhexacosanoate (MNXM23846)
Not balanced or not checked.

The same reaction in each source database:
- ModelSEED: hexacosanoate = 26-hydroxyhexacosanoate

Names: RXNQT-4229.c

Source identifiers: ModelSEED rxn37842
MetaNetX MNXR182489
